Lgr5+Lrp6
Organism: Mus musculus

Ligands in cell-cell communication lists:
- Rspo4 (R-spondin-4): listed by LIANA mouse consensus